gossypol biosynthesis

11 reactions in ModelSEED biochemistry, ordered through shared intermediates.

1. 2-trans,6-trans-Farnesyl-diphosphate diphosphate-lyase (cyclizing, (+)-delta-cadinene-forming) (rxn01661): Farnesyldiphosphate => PPi + (+)-delta-Cadinene. EC 4.2.3.13
2. RXN-9045.c (rxn25322): NADPH + O2 + H+ + (+)-delta-Cadinene => H2O + NADP + 8-hydroxy-(+)-delta-cadinene. EC 1.14.13.-
3. RXN-9046.c (rxn25324): 8-hydroxy-(+)-delta-cadinene => desoxyhemigossypol
4. RXN-9047.c (rxn25325): H2O + O2 + desoxyhemigossypol <=> H2O2 + Hemigossypol
5. RXN-9048.c (rxn25326): 2 Hemigossypol => 2 H+ + Gossypol
6. RXN-9049.c (rxn25327): S-Adenosyl-L-methionine + desoxyhemigossypol <=> S-Adenosyl-homocysteine + H+ + desoxyhemigossypol-6-methyl ether. EC 2.1.1.-
7. RXN-9050.c (rxn25329): H2O + O2 + desoxyhemigossypol-6-methyl ether <=> H2O2 + hemigossypol-6-methyl ether
8. RXN-9051.c (rxn25330): 2 hemigossypol-6-methyl ether => 2 H+ + gossypol-6,6'-dimethyl ether
9. unnamed reaction (rxn40948): O2 + (+)-delta-Cadinene + Reduced flavin <=> H2O + H+ + Flavin + 8-hydroxy-(+)-delta-cadinene
10. unnamed reaction (rxn44316): 2 Hemigossypol + Acceptor <=> Gossypol + Donor-H2
11. unnamed reaction (rxn44888): Acceptor + 2 hemigossypol-6-methyl ether <=> gossypol-6,6'-dimethyl ether + Donor-H2

Classes: Sesquiterpenoid Biosynthesis; Terpenoid Biosynthesis; Secondary Metabolite Biosynthesis